Possible Homo sapiens genes, matched automatically to the figure's text: CEP164, OFD1, H2AX, MDC1, PCM1, CDK1, CDK2, ATM, ATR, INPP5E, CEP63, NEK8, CCNB1

Caption: Representation of cilia-associated molecules that have been implicated in DNA damage responses (DDR). DNA damage recruits members of the poly-ADP-ribose polymerase (PARP) family and the MRN complex (MRE11, RAD40 and NBS1) to induce cell-intrinsic checkpoints, including p53. The ATM/CHK2 module is activated after DNA double-strand breaks (DSB), whereas the ATR/CHK1 pathway responds primarily to DNA signal-strand breaks. Both pathways converge on CDC25 phosphatase, a positive regulator of cell cycle progression upstream of CDK1/Cyclin B1. CEP164 interacts with ATM and ATR and is phosphorylated (P) by both kinases. CEP164 facilitates the activation of CHK1, MCD1 and PRA. Nek8 inhibits the cyclin-A-dependent activation of CDK1/2, pausing cell cycle progression. NPHP7 (Glis2) is associated with the activation of checkpoint kinase 1 (CHK1), the stabilization of p53 and the induction of senescence. OFD1 interacts with NPHP10 (SDCCAG8) and components of the TIP60 histone acetyltransferase complex. Cells with defective OFD1 exhibit reduced histone acetylation, impaired repair and prolonged arrest at the G2-M checkpoint after DNA DSB. In response to H2O2, ATM can undergo auto-phosphorylation to activate LKB1/AMPK and autophagy (for abbreviations, see text)
Paper: Role of primary cilia in non-dividing and post-mitotic cells. Gerd Walz. Cell Tissue Res. 2017;369(1):11-25. PMC5487853, F2
Pathway figure: Representation of cilia-associated molecules that have been implicated in DNA damage responses (DDR)
